Critical growth factors and signalling pathways controlling human trophoblast invasion
Critical growth factors and signalling pathways controlling human trophoblast invasion. MARTIN KNÖFLER. Int J Dev Biol. ;54(2-3):269-280. PMC2974212, F3

Growth factors acting through these pathways are indicated. Sequential signalling steps resulting in phosphorylation (arrows) or dephosphorylation of downstream kinases or other protein targets (STAT, β-catenin) are depicted. Several critical factors such as EGF, IGFs, hCG or WNT signal through more than one pathway.

Text mining of the figure suggests these Homo sapiens genes: HGF, EGF, RHO, MTOR
